MNXR105303: NADPH:CoA-glutathione oxidoreductase

Reaction: H(+) (MNXM1) + NADPH (MNXM738702) + L-cystine (MNXM927) = NADP(+) (MNXM5) + 2 L-cysteine (MNXM738068)
Mass and charge balanced.
Compounds:
- H(+) (MNXM1; mnx:PROTON), H, charge 1, SMILES [H+]
- NADPH (MNXM738702; chebi:57783), C21H26N7O17P3, charge -4, SMILES NC(=O)C1=CN([C@@H]2O[C@H](COP(=O)([O-])OP(=O)([O-])OC[C@H]3O[C@@H](N4C=NC5=C4N=CN=C5N)[C@H](OP(=O)([O-])[O-])[C@@H]3O)[C@@H](O)[C@H]2O)C=CC1
- L-cystine (MNXM927; chebi:35491), C6H12N2O4S2, charge 0, SMILES [NH3+][C@@H](CSSC[C@H]([NH3+])C(=O)[O-])C(=O)[O-]
- NADP(+) (MNXM5; chebi:58349), C21H25N7O17P3, charge -3, SMILES NC(=O)C1=CC=C[N+]([C@@H]2O[C@H](COP(=O)([O-])OP(=O)([O-])OC[C@H]3O[C@@H](N4C=NC5=C4N=CN=C5N)[C@H](OP(=O)([O-])[O-])[C@@H]3O)[C@@H](O)[C@H]2O)=C1
- L-cysteine (MNXM738068; chebi:35235), C3H7NO2S, charge 0, SMILES [NH3+][C@@H](CS)C(=O)[O-]
EC numbers: 1.8.1.10 (CoA-glutathione reductase); 1.8.1.9 (thioredoxin-disulfide reductase (NADPH))

The same reaction in each source database:
- BiGG r0027 (NADPH:CoA-glutathione oxidoreductase): H+ + Nicotinamide adenine dinucleotide phosphate - reduced + L Cystine C6H12N2O4S2 = 2 L-Cysteine + Nicotinamide adenine dinucleotide phosphate
- SABIO-RK 696: 2 L-Cysteine + NADP+ = H+ + NADPH + L-Cystine
- ModelSEED rxn00087 (NADPH:CoA-glutathione oxidoreductase): NADP + 2 L-Cysteine = NADPH + H+ + L-Cystine
- VMH r0027: Nicotinamide adenine dinucleotide phosphate + 2 L-cysteine => h + Nicotinamide adenine dinucleotide phosphate - reduced + L-cystine
